Organism: Xanthomonas oryzae pv. oryzae (strain MAFF 311018)

Member: NADPH-dependent 7-cyano-7-deazaguanine reductase, gene queF (XOO3954), UniProt Q2NYB8, EC 1.7.1.13
  7-aminomethyl-7-carbaguanine + 2 NADP(+) = 7-cyano-7-carbaguanine + 2 NADPH + 3 H(+) [RHEA:13409]
  Location: Cytoplasm
  Evidence for the pathway: by sequence model
Member: Queuine tRNA-ribosyltransferase, gene tgt (XOO2352), UniProt Q2P2X0, EC 2.4.2.29
  7-aminomethyl-7-carbaguanine + guanosine(34) in tRNA = 7-aminomethyl-7-carbaguanosine(34) in tRNA + guanine [RHEA:24104]
  Cofactors: Zn(2+)
  Evidence for the pathway: by sequence model

Pathway: tRNA-queuosine biosynthesis (trna modification) in Xanthomonas oryzae pv. oryzae (strain MAFF 311018).
